Pathway: glycolysis
Organism: Schizophyllum commune (Split gill fungus)

Class: Carbohydrate degradation

Sub-pathway: pyruvate from D-glyceraldehyde 3-phosphate
Step 1 of 5: Glyceraldehyde-3-phosphate dehydrogenase, gene GPD, UniProt P32638, EC 1.2.1.12
  D-glyceraldehyde 3-phosphate + phosphate + NAD(+) = (2R)-3-phospho-glyceroyl phosphate + NADH + H(+) [RHEA:10300]
  Location: Cytoplasm
